A compound

Properties
Formula: NH4. OH
Exact mass: 35.0371
Mol weight: 35.05

Pathways
Proximal tubule bicarbonate reclamation (map04964)

Name of this compound: NH4OH
KEGG compound C01358
Also called: Ammonium hydroxide

Comment
Same as: D04594

Cross-references
CAS: 1336-21-6
PubChem: 4561
ChEBI: 18219
J-GLOBAL: J95.838G
